Reaction: 2 (24E)-3alpha,7alpha-dihydroxy-5beta-cholest-24-en-26-oyl-CoA + 2 FADH2 + 4 H(+) + O2 = 2 (24R,25R)-3alpha,7alpha,24-trihydroxy-5beta-cholestan-26-oyl-CoA + 2 FAD
Mass and charge balanced.
Compounds:
- (24E)-3alpha,7alpha-dihydroxy-5beta-cholest-24-en-26-oyl-CoA (MNXM1104117; chebi:87700), C48H74N7O19P3S, charge -4, SMILES C/C(=C\CC[C@@H](C)[C@H]1CC[C@H]2[C@@H]3[C@H](O)C[C@@H]4C[C@H](O)CC[C@]4(C)[C@H]3CC[C@]12C)C(=O)SCCNC(=O)CCNC(=O)[C@H](O)C(C)(C)COP(=O)([O-])OP(=O)([O-])OC[C@H]1O[C@@H](N2C=NC3=C2N=CN=C3N)[C@H](O)[C@@H]1OP(=O)([O-])[O-]
- FADH2 (MNXM1105762; chebi:58307), C27H33N9O15P2, charge -2, SMILES CC1=CC2=C(C=C1C)N(C[C@H](O)[C@H](O)[C@H](O)COP(=O)([O-])OP(=O)([O-])OC[C@H]1O[C@@H](N3C=NC4=C3N=CN=C4N)[C@H](O)[C@@H]1O)C1=C(N2)C(=O)NC(=O)N1
- H(+) (MNXM1; mnx:PROTON), H, charge 1, SMILES [H+]
- O2 (MNXM735438; chebi:15379), O2, charge 0, SMILES O=O
- (24R,25R)-3alpha,7alpha,24-trihydroxy-5beta-cholestan-26-oyl-CoA (MNXM1104176; chebi:87702), C48H76N7O20P3S, charge -4, SMILES C[C@H](CC[C@@H](O)[C@@H](C)C(=O)SCCNC(=O)CCNC(=O)[C@H](O)C(C)(C)COP(=O)([O-])OP(=O)([O-])OC[C@H]1O[C@@H](N2C=NC3=C2N=CN=C3N)[C@H](O)[C@@H]1OP(=O)([O-])[O-])[C@H]1CC[C@H]2[C@@H]3[C@H](O)C[C@@H]4C[C@H](O)CC[C@]4(C)[C@H]3CC[C@]12C
- FAD (MNXM1364149; chebi:57692), C27H33N9O15P2, charge 0, SMILES CC1=CC2=C(C=C1C)N(C[C@H](O)[C@H](O)[C@H](O)COP(=O)(O)OP(=O)(O)OC[C@H]1O[C@@H](N3C=NC4=C3N=CN=C4N)[C@H](O)[C@@H]1O)C1=NC(=O)NC(=O)C1=N2

The same reaction in each source database:
- BiGG: Flavin adenine dinucleotide oxidized + 3alpha,7alpha,24-Trihydroxy-5beta-cholestanoyl-CoA = 0.5 O2 O2 + 3alpha,7alpha-Dihydroxy-5beta-cholest-24-enoyl-CoA + Flavin adenine dinucleotide reduced

Names: Acyl-Coenzyme A oxidase 2, branched chain

Source identifiers: BiGG ACOX22x
MetaNetX MNXR95389
